EC 3.1.3.23: sugar-phosphatase (BRENDA) (part 1 of 2)
Reaction: sugar phosphate + H2O = sugar + phosphate
Class: Hydrolases > Acting on ester bonds > Phosphoric-monoester hydrolases
Synonyms: More, phosphatase, sugar, sugar phosphatase, sugar phosphate phosphohydrolase, SPP, AraL, HAD1, PF3D7 1033400, haloacid dehalogenase-like sugar phosphatase, Sgpp, phosphosugar phosphatase, PFLU2693, ATM98_05090, Name
KEGG pathways: Aminobenzoate degradation; Biosynthesis of secondary metabolites; Fructose and mannose metabolism; Glycerolipid metabolism; Glycolysis / Gluconeogenesis; Inositol phosphate metabolism; Microbial metabolism in diverse environments; Starch and sucrose metabolism; Streptomycin biosynthesis
MetaCyc pathways: 1,3-propanediol biosynthesis (engineered); 2-deoxy-D-glucose 6-phosphate degradation; erythritol biosynthesis II; gluconeogenesis III; glucose and glucose-1-phosphate degradation; mannitol biosynthesis; mannitol cycle; myo-inositol biosynthesis; phytate degradation I
BRENDA pathways: degradation of aromatic, nitrogen containing compounds; myo-inositol biosynthesis

Lee, Y.P.; Sowokinos, J.R.; Erwin, M.J. Sugar phosphate phosphohydrolase. I. Substrate specificity, intracellular localization, and purification from Neisseria meningitidis (1967), J. Biol. Chem., 242, 2264-2271.
Organisms: Neisseria meningitidis
Substrates and products: 2-Deoxy-D-glucose 6-phosphate + H2O -> 2-Deoxy-D-glucose + phosphate (103% of the activity with alpha-D-glucose 1-phosphate); alpha-D-galactose 1-phosphate + H2O -> alpha-D-galactose + phosphate (115% of the activity with alpha-D-glucose 1-phosphate); alpha-D-gentibiose-1-phosphate + H2O -> alpha-D-gentibiose + phosphate (66% of the activity with alpha-D-glucose 1-phosphate); alpha-D-glucose 1-phosphate + H2O -> alpha-D-glucose + phosphate; alpha-D-glucuronic acid 1-phosphate + H2O -> alpha-D-glucuronic acid + phosphate (75.6% of the activity with alpha-D-glucose 1-phosphate); alpha-D-mannose 1-phosphate + H2O -> alpha-D-mannose + phosphate (103% of the activity with alpha-D-mannose 1-phosphate); alpha-lactose 1-phosphate + H2O -> alpha-lactose + phosphate (15% of the activity with alpha-D-glucose 1-phosphate); D-fructose 1,6-diphosphate + H2O -> ? (93% of the activity with alpha-D-glucose 1-phosphate); D-fructose 1-phosphate + H2O -> D-fructose + phosphate (104% of the activity with alpha-D-glucose 1-phosphate); D-fructose 6-phosphate + H2O -> D-fructose + phosphate (104% of the activity with alpha-D-glucose 1-phosphate); D-galactose 6-phosphate + H2O -> D-galactose + phosphate (30.3% of the activity with alpha-D-glucose 1-phosphate); D-glucose 6-phosphate + H2O -> D-glucose + phosphate (106% of the activity with alpha-D-glucose 1-phosphate); D-glyceraldehyde 3-phosphate + H2O -> D-glyceraldehyde + phosphate (24.5% of the activity with alpha-D-glucose 1-phosphate); D-mannose 6-phosphate + H2O -> D-mannose + phosphate (28.5% of the activity with alpha-D-glucose 1-phosphate); D-ribose 5-phosphate + H2O -> D-ribose + phosphate (24.8% of the activity with alpha-D-glucose 1-phosphate); D-sorbose 1,6-diphosphate + H2O -> ? (15% of the activity with alpha-D-glucose 1-phosphate); D-sorbose 1-phosphate + H2O -> D-sorbose + phosphate (108% of the activity with alpha-D-glucose 1-phosphate); D-xylose 1-phosphate + H2O -> D-xylose + phosphate (72% of the activity with alpha-D-glucose 1-phosphate); dihydroxyacetone phosphate + H2O -> dihydroxyacetone + phosphate (12% of the activity with alpha-D-glucose 1-phosphate); inositol phosphate + H2O -> inositol + phosphate (5% of the activity with alpha-D-glucose 1-phosphate)
Localisation: cytoplasmic membrane

Lee, Y.P.; Lee, A.T.; Choy, F.Y.M.; Sowokinos, J.R. Molecular weight and some physicochemical and catalytic properties of sugar phosphate phosphohydrolase from Escherichia coli and Neisseria meningitidis (1975), J. Biol. Chem., 250, 3729-3737.
Organisms: Escherichia coli, Neisseria meningitidis
Substrates and products: 2-Deoxy-D-glucose 6-phosphate + H2O -> 2-Deoxy-D-glucose + phosphate [Escherichia coli, Neisseria meningitidis]; alpha-cellobiose 1-phosphate + H2O -> alpha-cellobiose + phosphate [Escherichia coli]; alpha-D-galactose 1-phosphate + H2O -> alpha-D-galactose + phosphate [Escherichia coli, Neisseria meningitidis]; alpha-D-gentiobiose 1-phosphate + H2O -> alpha-D-gentiobiose + phosphate [Escherichia coli]; alpha-D-glucosamine 1-phosphate + H2O -> alpha-D-glucosamine + phosphate [Escherichia coli]; alpha-D-glucose 1-phosphate + H2O -> alpha-D-glucose + phosphate [Escherichia coli, Neisseria meningitidis]; alpha-D-glucuronic acid 1-phosphate + H2O -> alpha-D-glucuronic acid + phosphate [Escherichia coli, Neisseria meningitidis]; alpha-D-lactose 1-phosphate + H2O -> alpha-D-lactose + phosphate [Escherichia coli]; alpha-D-mannose 1-phosphate + H2O -> alpha-D-mannose + phosphate [Escherichia coli, Neisseria meningitidis]; alpha-D-xylose 1-phosphate + H2O -> alpha-D-xylose + phosphate [Escherichia coli]; alpha-gentiobiose 1-phosphate + H2O -> alpha-gentiobiose + phosphate [Escherichia coli]; alpha-lactose 1-phosphate + H2O -> alpha-lactose + phosphate [Escherichia coli, Neisseria meningitidis]; alpha-maltose 1-phosphate + H2O -> alpha-maltose + phosphate [Escherichia coli]; D-fructose 1,6-diphosphate + H2O -> ? [Escherichia coli, Neisseria meningitidis]; D-fructose 1-phosphate + H2O -> D-fructose + phosphate [Escherichia coli, Neisseria meningitidis]; D-fructose 6-phosphate + H2O -> D-fructose + phosphate [Escherichia coli, Neisseria meningitidis]; D-galactose 6-phosphate + H2O -> D-galactose + phosphate [Escherichia coli, Neisseria meningitidis]; D-glucosamine 6-phosphate + H2O -> D-glucosamine + phosphate [Escherichia coli]; D-glucose 6-phosphate + H2O -> D-glucose + phosphate [Escherichia coli, Neisseria meningitidis]; D-glucuronate 1-phosphate + H2O -> D-glucuronate + phosphate [Escherichia coli]; D-mannose 6-phosphate + H2O -> D-mannose + phosphate [Escherichia coli, Neisseria meningitidis]; D-ribose 5-phosphate + H2O -> D-ribose + phosphate [Escherichia coli, Neisseria meningitidis]; D-xylose 1-phosphate + H2O -> D-xylose + phosphate [Escherichia coli, Neisseria meningitidis]
Inhibitors (-): Dodecyl sulfate [Escherichia coli, Neisseria meningitidis]; glucose 1-phosphate (complete inhibition of hydrolysis of glucose 6-phosphate as long as glucose 1-phosphate to glucose 6-phosphate ratios are greater than 0.12) [Escherichia coli, Neisseria meningitidis]; guanidine [Escherichia coli, Neisseria meningitidis]; mannose 1-phosphate (strong competitive inhibitor of hydrolysis of glucose 6-phosphate) [Escherichia coli]; p-mercuribenzoate [Escherichia coli, Neisseria meningitidis]; Urea [Escherichia coli, Neisseria meningitidis]
KM: 1.2 mM for D-glucuronate 1-phosphate [Escherichia coli]; 2.1 mM for alpha-D-xylose 1-phosphate [Escherichia coli]; 2.2 mM for alpha-D-gentiobiose 1-phosphate [Escherichia coli]; 2.2 mM for alpha-D-maltose 1-phosphate [Escherichia coli]; 2.3 mM for alpha-D-lactose 1-phosphate [Escherichia coli]; 2.5 mM for alpha-D-glucose 1-phosphate [Escherichia coli]; 2.5 mM for alpha-D-galactose 1-phosphate [Escherichia coli]; 2.5 mM for alpha-D-mannose 1-phosphate [Escherichia coli]; 2.8 mM for D-Fructose 1-phosphate [Escherichia coli]; 3 mM for D-fructose 6-phosphate [Escherichia coli]; 3 mM for D-glucosamine 6-phosphate [Escherichia coli]; 3 mM for alpha-D-mannose 1-phosphate [Escherichia coli]; 3.1 mM for D-glucose 6-phosphate [Escherichia coli]; 3.1 mM for 2-deoxy-D-glucose 6-phosphate [Escherichia coli]; 3.1 mM for D-galactose 6-phosphate [Escherichia coli]; 3.3 mM for D-ribose 5-phosphate [Escherichia coli]
Specific activity: 7.81 µmol/min/mg [Neisseria meningitidis]
Subunits: dimer (2 * 51000, SDS-PAGE) [Escherichia coli]
Molecular weight: 51000 Da (2 * 51000, SDS-PAGE) [Escherichia coli]; 100000 Da (gel filtration) [Escherichia coli, Neisseria meningitidis]; 100000 Da (low speed sedimentation) [Neisseria meningitidis]; 101000 Da (low speed sedimentation) [Escherichia coli]
pH optimum: 5.9 (hydrolysis of glucose 1-phosphate or glucose 6-phosphate) [Escherichia coli]
pH range: 4-8 (pH 4.0: about 55% of maximal activity, pH 8.0: about 45% of maximal activity, hydrolysis of glucose 1 -phosphate) [Escherichia coli]
pH stability: 3-9.7 (30°C, stable for at least 40 min) [Escherichia coli]; 4-9 (60°C, 2 min, quite stable) [Escherichia coli]; 6 (stable up to 55°C. At 60°C, 2 min, about 20% loss of activity. At 65°C, 2 min, 80% loss of activity) [Escherichia coli]
Thermal stability: 30 °C (pH 3.0-9.7, stable for at least 40 min, not stable above pH 10 or below pH 2.5) [Escherichia coli]; 55 °C (pH 6, 2 min, stable up to) [Escherichia coli]; 60 °C (pH 4.0-9.0, 2 min, quite stable. At pH 6.0, 20% loss of activity after 2 min. Complete loss of activity at pH 1.0, 2.0, 3.0 or 10.0 after 2 min) [Escherichia coli]; 65 °C (pH 6.0, 2 min, 80% loss of activity) [Escherichia coli]
Storage: 1-3°C, pH 10, stable for 12 weeks [Escherichia coli]

Lau, B.W.C.; Lee, Y.P. Effects of fluoride on sugar phosphate phosphohydrolase from Escherichia coli and Neisseria meningitidis (1982), Int. J. Biochem., 14, 565-567.
Organisms: Escherichia coli, Neisseria meningitidis
Substrates and products: at least one more site for alpha-aldohexose 1-phosphate other than the catalytic site for glucose 6-phosphate [Escherichia coli]
Inhibitors (-): F- (10 mM, 98% inhibition of hydrolysis of glucose 6-phosphate, 70% inhibition of hydrolysis of glucose 1-phosphate) [Escherichia coli]; no inhibition by 5-fluorouracil [Escherichia coli]
Localisation: periplasmic space [Escherichia coli]

Cook, G.M.; Ye, J.J.; Russell, J.B.; Saier, M.H. Properties of two sugar phosphate phosphatases from Streptococcus bovis and their potential involvement in inducer expulsion (1995), J. Bacteriol., 177, 7007-7009.
Organisms: Streptococcus equinus
Protein: sugar phosphate phosphatase I and sugar phosphate phosphatase II
Natural substrates and products: sugar phosphate phosphatase II appears to play a role in inducer expulsion
Substrates and products: 2-Deoxy-D-glucose 6-phosphate + H2O -> 2-Deoxy-D-glucose + phosphate; alpha-D-mannose 1-phosphate + H2O -> alpha-D-mannose + phosphate; D-fructose 1-phosphate + H2O -> D-fructose + phosphate; D-galactose 6-phosphate + H2O -> D-galactose + phosphate; D-glucose 6-phosphate + H2O -> D-glucose + phosphate; no activity towards phosphoenolpyruvate
Activators (+): S46D HPr (i.e. mutant phosphocarrier protein, 10fold activation of sugar phosphate phosphatase I)
Localisation: membrane (sugar phosphate phosphatase I is membrane associated)

Choy, F.Y.M.; Lee, Y.P. Survey, purification, and properties of sugar phosphate phosphohydrolase among microorganisms (1983), Can. J. Biochem. Cell Biol., 61, 1292-1303.
Organisms: Escherichia acidilactici, Klebsiella aerogenes, Neisseria meningitidis, Saccharomyces cerevisiae, Escherichia coli
Protein: strain B, strain C, var. communior [Escherichia coli]
Substrates and products: alpha-D-glucose 1-phosphate + H2O -> alpha-D-glucose + phosphate [Escherichia coli, Saccharomyces cerevisiae, Klebsiella aerogenes, Neisseria meningitidis, Escherichia acidilactici]; alpha-D-glucuronic acid 1-phosphate + H2O -> alpha-D-glucuronic acid + phosphate [Escherichia coli, Saccharomyces cerevisiae, Klebsiella aerogenes, Neisseria meningitidis, Escherichia acidilactici]; alpha-D-mannose 1-phosphate + H2O -> alpha-D-mannose + phosphate [Escherichia coli, Saccharomyces cerevisiae, Klebsiella aerogenes, Neisseria meningitidis, Escherichia acidilactici]; D-fructose 6-phosphate + H2O -> D-fructose + phosphate [Escherichia coli, Saccharomyces cerevisiae, Klebsiella aerogenes, Neisseria meningitidis, Escherichia acidilactici]; D-galactose 6-phosphate + H2O -> D-galactose + phosphate [Escherichia coli, Saccharomyces cerevisiae, Klebsiella aerogenes, Neisseria meningitidis, Escherichia acidilactici]; D-glucose 6-phosphate + H2O -> D-glucose + phosphate [Escherichia coli, Saccharomyces cerevisiae, Klebsiella aerogenes, Neisseria meningitidis, Escherichia acidilactici]; D-ribose 5-phosphate + H2O -> D-ribose + phosphate [Escherichia coli, Saccharomyces cerevisiae, Klebsiella aerogenes, Neisseria meningitidis, Escherichia acidilactici]
Specific activity: 4.22 µmol/min/mg [Saccharomyces cerevisiae]; 5.52 µmol/min/mg (strain C) [Escherichia coli]; 7.88 µmol/min/mg [Neisseria meningitidis]; 7.99 µmol/min/mg [Escherichia acidilactici]; 7.99 µmol/min/mg (strain B) [Escherichia coli]; 10.88 µmol/min/mg [Klebsiella aerogenes]; 11.42 µmol/min/mg (var. communior) [Escherichia coli]
Subunits: dimer (2 * 50000-52000, SDS-PAGE) [Escherichia coli, Saccharomyces cerevisiae, Klebsiella aerogenes, Escherichia acidilactici]
Molecular weight: 97000 Da (var. communior, gel filtration) [Escherichia coli]; 98000 Da (gel filtration) [Klebsiella aerogenes]; 99000 Da (gel filtration) [Escherichia acidilactici]; 100000 Da (gel filtration) [Escherichia coli, Saccharomyces cerevisiae, Neisseria meningitidis]; 100000 Da (strain B, gel filtration) [Escherichia coli]; 101000 Da (strain C, gel filtration) [Escherichia coli]

Ye, J.J.; Saier, M.H. Purification and characterization of a small membrane-associated sugar phosphate phosphatase that is allosterically activated by HPr(Ser(P)) of the phosphotransferase system in Lactococcus lactis (1995), J. Biol. Chem., 270, 16740-16744.
Organisms: Lactococcus lactis
Protein: sugar phosphate phosphatase II
Substrates and products: 2,3-diphosphoglycerate + H2O -> ?; 2-Deoxy-D-glucose 6-phosphate + H2O -> 2-Deoxy-D-glucose + phosphate; alpha-D-glucose 1-phosphate + H2O -> alpha-D-glucose + phosphate; beta-D-methyl-thiogalactopyranoside 6-phosphate + H2O -> beta-D-methyl-thiogalactopyranoside + phosphate; D-fructose 1-phosphate + H2O -> D-fructose + phosphate; D-fructose 6-phosphate + H2O -> D-fructose + phosphate; D-galactose 6-phosphate + H2O -> D-galactose + phosphate; D-glucose 6-phosphate + H2O -> D-glucose + phosphate; D-mannose 6-phosphate + H2O -> D-mannose + phosphate; mannitol 1-phosphate + H2O -> mannitol + phosphate
Metals and ions: Co2+ (stimulates to a lesser degree than Mg2+); Fe2+ (stimulates to a lesser degree than Mg2+); Mg2+ (the enzyme is dependent on divalent cations, Mg2+ is most effective, half-maximal stimulation at 1 mM); Mn2+ (stimulates to a lesser degree than Mg2+); Zn2+ (stimulates to a lesser degree than Mg2+)
Activators (+): S46D HPr (i.e. mutant phosphocarrier protein, 10fold activation of sugar phosphate phosphatase I); S46D HPr (Km: 0.007 mM)
KM: 50 mM for mannitol 1-phosphate
Localisation: membrane (associated)
pH optimum: 7-8 (hydrolysis of mannitol 1-phosphate, with or without the activator S46D HPr)
pH range: 5-9 (about 60% of maximal activity at pH 5.0 and at pH 9.0, hydrolysis of mannitol 1-phosphate)
Thermal stability: 100 °C (10 min, unaffected)

Ye, J.J.; Minarcik, J.; Saier, M.H. Inducer expulsion and the occurence of an HPpr(Ser-P)-activated sugar-phosphate phosphatase in Enterococcus faecalis and Streptococus pyogenes (1996), Microbiology, 142, 585-592.
Organisms: Enterococcus faecalis, Streptococcus pyogenes
Protein: sugar phosphate phosphatase II [Enterococcus faecalis, Streptococcus pyogenes]
Natural substrates and products: sugar phosphate phosphatase II appears to play a role in inducer expulsion [Enterococcus faecalis, Streptococcus pyogenes]

Godinho, L.M.; de Sa-Nogueira, I. Characterization and regulation of a bacterial sugar phosphatase of the haloalkanoate dehalogenase superfamily, AraL, from Bacillus subtilis (2011), FEBS J., 278, 2511-2524.
Organisms: Bacillus subtilis
Protein: araL gene
Natural substrates and products: AraL shows low specificity and catalytic activity towards several sugar phosphates, which are metabolic intermediates of the glycolytic and pentose phosphate pathways, substrate specificity, overview
Substrates and products: 4-nitrophenyl phosphate + H2O -> 4-nitrophenol + phosphate (AraL is a phosphatase displaying activity towards the synthetic substrate 4-nitrophenyl phosphate, although there is no evidence that pNPPase activity is physiologically relevant); D-arabinose 5-phosphate + H2O -> D-arabinose + phosphate; D-fructose 1,6-bisphosphate + H2O -> ?; D-fructose 6-phosphate + H2O -> D-fructose + phosphate; D-galactose 1-phosphate + H2O -> D-galactose + phosphate; D-glucose 6-phosphate + H2O -> D-glucose + phosphate; D-xylulose 5-phosphate + H2O -> D-xylulose + phosphate
Metals and ions: Mg2+ (absolutely required for catalysis, optimal at 15 mM)
KM: 24.96 mM for D-glucose 6-phosphate (pH 7.0, 37°C); 27.36 mM for D-arabinose 5-phosphate (pH 7.0, 37°C); 29.14 mM for D-xylulose 5-phosphate (pH 7.0, 37°C); 34.89 mM for D-fructose 6-phosphate (pH 7.0, 37°C); 40.74 mM for D-galactose 1-phosphate (pH 7.0, 37°C); 40.78 mM for D-fructose 1,6-bisphosphate (pH 7.0, 37°C); 50 mM for 4-nitrophenyl phosphate (pH 7.0, 37°C)
kcat: 0.012 s-1 for 4-nitrophenyl phosphate (pH 7.0, 37°C); 1.49 s-1 for D-fructose 1,6-bisphosphate (pH 7.0, 37°C); 2.49 s-1 for D-glucose 6-phosphate (pH 7.0, 37°C); 2.75 s-1 for D-xylulose 5-phosphate (pH 7.0, 37°C); 2.817 s-1 for D-fructose 6-phosphate (pH 7.0, 37°C); 2.92 s-1 for D-arabinose 5-phosphate (pH 7.0, 37°C); 4.28 s-1 for D-galactose 1-phosphate (pH 7.0, 37°C)
kcat/KM: 0.00024 mM-1 s-1 for 4-nitrophenyl phosphate (pH 7.0, 37°C); 0.0365 mM-1 s-1 for D-fructose 1,6-bisphosphate (pH 7.0, 37°C); 0.0807 mM-1 s-1 for D-fructose 6-phosphate (pH 7.0, 37°C); 0.0943 mM-1 s-1 for D-xylulose 5-phosphate (pH 7.0, 37°C); 0.0998 mM-1 s-1 for D-glucose 6-phosphate (pH 7.0, 37°C); 0.102 mM-1 s-1 for D-galactose 1-phosphate (pH 7.0, 37°C); 0.106 mM-1 s-1 for D-arabinose 5-phosphate (pH 7.0, 37°C)
Function: metabolism (context of araL within the arabinose metabolic operon araABDLMNPQ-abfA, as involved in the transport of L-arabinose oligomers. the ability of AraL to catabolize several secondary metabolites, related to detoxification of accidental accumulation of phosphorylated metabolites, requires regulation at the genetic level. Production of AraL is regulated by a structure in the translation initiation region of the mRNA, which most probably blocks access to the ribosome-binding site, preventing protein synthesis, existence of a genetic regulatory mechanism controlling the production of AraL, overview); physiological function (putative physiological role of the enzyme AraL in the detoxification of accidental accumulation of phosphorylated metabolites)
Variants: G12D (strain IQB849 carrying a single-base substitution C to A introduced in the hairpin region displaying an augment in araL'-'lacZ expression of about 30fold in the presence of inducer, the point mutation increases the free energy of the mRNA secondary structure); a translational fusion of the 5'-end of the araL gene to the lacZ reporter gene from Escherichia coli is constructed and integrated into the Bacillus subtilis chromosome. The construct comprises the araL ribosome-binding site, the initiation codon and a fusion between codon 10 of araL and codon 7 of Escherichia coli lacZ; T9K/G12D (the double point mutation, C to A and G to T, introduced a compensatory T in the other part of the stem, thus regenerating the stem-loop structure in strain IQB857 and drastically reducing the expression of araL'-'lacZ)
Subunits: x * 28900, about, sequence calculation
Molecular weight: 28900 Da (x * 28900, about, sequence calculation)
pH optimum: 7 (recombinant enzyme)
pH range: 4-9 (although, at pH 8 and pH 9, the enzyme activity is considerably lower than at pH 7.0, the values are higher than at pH 6.0, no activity below pH 4.0, profile, overview)
Temperature optimum: 65 °C (recombinant enzyme)
Temperature range: 25-70 °C (optimal activity at 37°C, no activity at 25°C, profile, overview)
Cloning: araL gene, the fourth cistron of the transcriptional unit araABDLMNPQ-abfA, DNA and amino acid sequence determination and analysis, overexpression of the His-tagged enzyme in Escherichia coli
Purification: recombinant His-tagged enzyme from Escherichia coli strain BL21(DE3) by nickel affinity chromatography to over 95% homogeneity
Names used: AraL; the enzyme is a member of the ubiquitous haloalkanoate dehalogenase superfamily

Guggisberg, A.M.; Park, J.; Edwards, R.L.; Kelly, M.L.; Hodge, D.M.; Tolia, N.H.; Odom, A.R. A sugar phosphatase regulates the methylerythritol phosphate (MEP) pathway in malaria parasites (2014), Nat. Commun., 5, 4467.
Organisms: Plasmodium falciparum
Protein: Q8IJ74
Natural substrates and products: D-fructose 1-phosphate + H2O -> D-fructose + phosphate (best substrate)
Substrates and products: 4-nitrophenyl phosphate + H2O -> 4-nitrophenol + phosphate; D-erythrose 4-phosphate + H2O -> D-erythrose + phosphate; D-fructose 6-phosphate + H2O -> D-fructose + phosphate; D-glucose 1-phosphate + H2O -> D-glucose + phosphate; D-glucose 2-phosphate + H2O -> D-glucose + phosphate (second best substrate); D-glucose 6-phosphate + H2O -> D-glucose + phosphate; D-mannose 6-phosphate + H2O -> D-mannose + phosphate; D-ribose 5-phosphate + H2O -> D-ribose + phosphate; D-ribulose 5-phosphate + H2O -> D-ribulose + phosphate; deoxyribose 5-phosphate + H2O -> deoxyribose + phosphate; deoxyxylulose 5-phosphate + H2O -> deoxyxylulose + phosphate; dihydroxyacetone phosphate + H2O -> dihydroxyacetone + phosphate; methylerythritol phosphate + H2O -> methylerythritol + phosphate; low activity towards D-fructose 1,6-bisphosphate, D-galactose 1-phosphate, glycerol 2-phosphate, glucosamine 1-phosphate, D-mannose 1-phosphate, phosphoenolpyruvate, sedoheptulose 7-phosphate, sorbitol 6-phosphate, trehalose 6-phosphate, 2-phosphoglyceric acid, and 3-phosphoglyceric acid; the enzyme is most active against monophosphorylated three to six-carbon monosaccharides
Metals and ions: Mg2+ (contains Mg2+ in the active site)
Function: malfunction (loss of HAD1 is required for fosmidomycin resistance. Parasites lacking HAD1 have increased methylerythritol phosphate pathway metabolites, particularly the deoxyxylulose 5-phosphate reductoisomerase substrate deoxyxylulose 5-phosphate); metabolism (HAD1 controls substrate availability to the methylerythritol phosphate pathway)
Localisation: cytoplasm
Variants: N70S (the mutant shows wild type activity)
Subunits: x * 33000, SDS-PAGE
Molecular weight: 33000 Da (x * 33000, SDS-PAGE)
Crystal structure: hanging drop vapor diffusion method, using 0.1M HEPES (pH 7.5) and 20-25% (w/v) PEG 8000
Cloning: expressed in Escherichia coli BL21(DE3)pLysS cells
Purification: nickel agarose bead chromatography and Superdex 200 gel filtration
Names used: HAD1; haloacid dehalogenase-like sugar phosphatase; PF3D7 1033400 (locus name); sugar phosphatase

Caparros-Martin, J.A.; McCarthy-Suarez, I.; Culianez-Macia, F.A. The kinetic analysis of the substrate specificity of motif 5 in a HAD hydrolase-type phosphosugar phosphatase of Arabidopsis thaliana (2014), Planta, 240, 479-487.
Organisms: Arabidopsis thaliana
Protein: SGPP (Q9ZVJ5)
Substrates and products: 2-Deoxy-D-glucose 6-phosphate + H2O -> 2-Deoxy-D-glucose + phosphate (preferred substrate); 2-deoxy-D-ribose 5-phosphate + H2O -> 2-deoxy-D-ribose + phosphate; D-fructose 1-phosphate + H2O -> D-fructose + phosphate; D-fructose 6-phosphate + H2O -> D-fructose + phosphate; D-glucose 6-phosphate + H2O -> D-glucose + phosphate; D-mannose 6-phosphate + H2O -> D-mannose + phosphate (preferred substrate); D-ribose 5-phosphate + H2O -> D-ribose + phosphate (preferred substrate); DL-glycerol 3-phosphate + H2O -> glycerol + phosphate
Metals and ions: Mg2+ (required for activity)
KM: 3.6 mM for D-ribose 5-phosphate (wild type enzyme, in 20 mM Tris-HCl(pH 7.0), 5 mM MgCl2, at 32°C); 3.8 mM for D-ribose 5-phosphate (mutant enzyme I68M, in 20 mM Tris-HCl(pH 7.0), 5 mM MgCl2, at 32°C); 4.1 mM for D-ribose 5-phosphate (mutant enzyme K71R, in 20 mM Tris-HCl(pH 7.0), 5 mM MgCl2, at 32°C); 4.6 mM for 2-deoxy-D-glucose 6-phosphate (wild type enzyme, in 20 mM Tris-HCl(pH 7.0), 5 mM MgCl2, at 32°C); 4.9 mM for D-mannose 6-phosphate (wild type enzyme, in 20 mM Tris-HCl(pH 7.0), 5 mM MgCl2, at 32°C); 5 mM for D-mannose 6-phosphate (mutant enzyme I68M, in 20 mM Tris-HCl(pH 7.0), 5 mM MgCl2, at 32°C); 5 mM for 2-deoxy-D-glucose 6-phosphate (mutant enzyme I68M, in 20 mM Tris-HCl(pH 7.0), 5 mM MgCl2, at 32°C); 5 mM for 2-deoxy-D-glucose 6-phosphate (mutant enzyme K71R, in 20 mM Tris-HCl(pH 7.0), 5 mM MgCl2, at 32°C); 5.5 mM for D-mannose 6-phosphate (mutant enzyme K71R, in 20 mM Tris-HCl(pH 7.0), 5 mM MgCl2, at 32°C); 5.9 mM for D-ribose 5-phosphate (mutant enzyme A69M, in 20 mM Tris-HCl(pH 7.0), 5 mM MgCl2, at 32°C); 5.9 mM for 2-deoxy-D-glucose 6-phosphate (mutant enzyme A69M, in 20 mM Tris-HCl(pH 7.0), 5 mM MgCl2, at 32°C); 6.7 mM for D-mannose 6-phosphate (mutant enzyme A69M, in 20 mM Tris-HCl(pH 7.0), 5 mM MgCl2, at 32°C); 6.7 mM for D-glucose 6-phosphate (mutant enzyme I68M, in 20 mM Tris-HCl(pH 7.0), 5 mM MgCl2, at 32°C); 7.1 mM for DL-glycerol 3-phosphate (mutant enzyme I68M, in 20 mM Tris-HCl(pH 7.0), 5 mM MgCl2, at 32°C); 7.1 mM for D-glucose 6-phosphate (wild type enzyme, in 20 mM Tris-HCl(pH 7.0), 5 mM MgCl2, at 32°C); 7.3 mM for DL-glycerol 3-phosphate (wild type enzyme, in 20 mM Tris-HCl(pH 7.0), 5 mM MgCl2, at 32°C); 7.7 mM for D-glucose 6-phosphate (mutant enzyme K71R, in 20 mM Tris-HCl(pH 7.0), 5 mM MgCl2, at 32°C); 7.7 mM for D-fructose 6-phosphate (wild type enzyme, in 20 mM Tris-HCl(pH 7.0), 5 mM MgCl2, at 32°C); 8 mM for D-glucose 6-phosphate (mutant enzyme A69M, in 20 mM Tris-HCl(pH 7.0), 5 mM MgCl2, at 32°C); 8 mM for D-fructose 6-phosphate (mutant enzyme I68M, in 20 mM Tris-HCl(pH 7.0), 5 mM MgCl2, at 32°C); 8 mM for D-fructose 6-phosphate (mutant enzyme K71R, in 20 mM Tris-HCl(pH 7.0), 5 mM MgCl2, at 32°C); 8 mM for DL-glycerol 3-phosphate (mutant enzyme K71R, in 20 mM Tris-HCl(pH 7.0), 5 mM MgCl2, at 32°C); 8.3 mM for DL-glycerol 3-phosphate (mutant enzyme A69M, in 20 mM Tris-HCl(pH 7.0), 5 mM MgCl2, at 32°C); 9.1 mM for D-fructose 6-phosphate (mutant enzyme A69M, in 20 mM Tris-HCl(pH 7.0), 5 mM MgCl2, at 32°C)
kcat: 3.6 s-1 for D-fructose 6-phosphate (mutant enzyme A69M, in 20 mM Tris-HCl(pH 7.0), 5 mM MgCl2, at 32°C); 6.6 s-1 for DL-glycerol 3-phosphate (mutant enzyme A69M, in 20 mM Tris-HCl(pH 7.0), 5 mM MgCl2, at 32°C); 7.1 s-1 for D-glucose 6-phosphate (mutant enzyme A69M, in 20 mM Tris-HCl(pH 7.0), 5 mM MgCl2, at 32°C); 19 s-1 for D-fructose 6-phosphate (mutant enzyme I68M, in 20 mM Tris-HCl(pH 7.0), 5 mM MgCl2, at 32°C); 19 s-1 for D-fructose 6-phosphate (mutant enzyme K71R, in 20 mM Tris-HCl(pH 7.0), 5 mM MgCl2, at 32°C); 19 s-1 for D-fructose 6-phosphate (wild type enzyme, in 20 mM Tris-HCl(pH 7.0), 5 mM MgCl2, at 32°C); 22 s-1 for DL-glycerol 3-phosphate (mutant enzyme K71R, in 20 mM Tris-HCl(pH 7.0), 5 mM MgCl2, at 32°C); 23 s-1 for DL-glycerol 3-phosphate (wild type enzyme, in 20 mM Tris-HCl(pH 7.0), 5 mM MgCl2, at 32°C); 24 s-1 for DL-glycerol 3-phosphate (mutant enzyme I68M, in 20 mM Tris-HCl(pH 7.0), 5 mM MgCl2, at 32°C); 24 s-1 for D-glucose 6-phosphate (mutant enzyme K71R, in 20 mM Tris-HCl(pH 7.0), 5 mM MgCl2, at 32°C); 24 s-1 for D-glucose 6-phosphate (wild type enzyme, in 20 mM Tris-HCl(pH 7.0), 5 mM MgCl2, at 32°C); 26 s-1 for D-mannose 6-phosphate (mutant enzyme A69M, in 20 mM Tris-HCl(pH 7.0), 5 mM MgCl2, at 32°C); 26 s-1 for D-glucose 6-phosphate (mutant enzyme I68M, in 20 mM Tris-HCl(pH 7.0), 5 mM MgCl2, at 32°C); 31 s-1 for 2-deoxy-D-glucose 6-phosphate (mutant enzyme A69M, in 20 mM Tris-HCl(pH 7.0), 5 mM MgCl2, at 32°C); 32 s-1 for D-mannose 6-phosphate (mutant enzyme K71R, in 20 mM Tris-HCl(pH 7.0), 5 mM MgCl2, at 32°C); 32 s-1 for D-mannose 6-phosphate (wild type enzyme, in 20 mM Tris-HCl(pH 7.0), 5 mM MgCl2, at 32°C); 33 s-1 for D-ribose 5-phosphate (mutant enzyme A69M, in 20 mM Tris-HCl(pH 7.0), 5 mM MgCl2, at 32°C); 33 s-1 for D-mannose 6-phosphate (mutant enzyme I68M, in 20 mM Tris-HCl(pH 7.0), 5 mM MgCl2, at 32°C); 33 s-1 for 2-deoxy-D-glucose 6-phosphate (mutant enzyme K71R, in 20 mM Tris-HCl(pH 7.0), 5 mM MgCl2, at 32°C); 33 s-1 for 2-deoxy-D-glucose 6-phosphate (wild type enzyme, in 20 mM Tris-HCl(pH 7.0), 5 mM MgCl2, at 32°C); 34 s-1 for 2-deoxy-D-glucose 6-phosphate (mutant enzyme I68M, in 20 mM Tris-HCl(pH 7.0), 5 mM MgCl2, at 32°C); 39 s-1 for D-ribose 5-phosphate (mutant enzyme I68M, in 20 mM Tris-HCl(pH 7.0), 5 mM MgCl2, at 32°C); 39 s-1 for D-ribose 5-phosphate (mutant enzyme K71R, in 20 mM Tris-HCl(pH 7.0), 5 mM MgCl2, at 32°C); 39 s-1 for D-ribose 5-phosphate (wild type enzyme, in 20 mM Tris-HCl(pH 7.0), 5 mM MgCl2, at 32°C)
kcat/KM: 0.4 mM-1 s-1 for D-fructose 6-phosphate (mutant enzyme A69M, in 20 mM Tris-HCl(pH 7.0), 5 mM MgCl2, at 32°C); 0.8 mM-1 s-1 for DL-glycerol 3-phosphate (mutant enzyme A69M, in 20 mM Tris-HCl(pH 7.0), 5 mM MgCl2, at 32°C); 0.9 mM-1 s-1 for D-glucose 6-phosphate (mutant enzyme A69M, in 20 mM Tris-HCl(pH 7.0), 5 mM MgCl2, at 32°C); 2.4 mM-1 s-1 for D-fructose 6-phosphate (mutant enzyme I68M, in 20 mM Tris-HCl(pH 7.0), 5 mM MgCl2, at 32°C); 2.4 mM-1 s-1 for D-fructose 6-phosphate (mutant enzyme K71R, in 20 mM Tris-HCl(pH 7.0), 5 mM MgCl2, at 32°C); 2.5 mM-1 s-1 for D-fructose 6-phosphate (wild type enzyme, in 20 mM Tris-HCl(pH 7.0), 5 mM MgCl2, at 32°C); 2.8 mM-1 s-1 for DL-glycerol 3-phosphate (mutant enzyme K71R, in 20 mM Tris-HCl(pH 7.0), 5 mM MgCl2, at 32°C); 3.1 mM-1 s-1 for DL-glycerol 3-phosphate (wild type enzyme, in 20 mM Tris-HCl(pH 7.0), 5 mM MgCl2, at 32°C); 3.2 mM-1 s-1 for D-glucose 6-phosphate (mutant enzyme K71R, in 20 mM Tris-HCl(pH 7.0), 5 mM MgCl2, at 32°C); 3.4 mM-1 s-1 for DL-glycerol 3-phosphate (mutant enzyme I68M, in 20 mM Tris-HCl(pH 7.0), 5 mM MgCl2, at 32°C); 3.4 mM-1 s-1 for D-glucose 6-phosphate (wild type enzyme, in 20 mM Tris-HCl(pH 7.0), 5 mM MgCl2, at 32°C); 3.8 mM-1 s-1 for D-mannose 6-phosphate (mutant enzyme A69M, in 20 mM Tris-HCl(pH 7.0), 5 mM MgCl2, at 32°C); 3.8 mM-1 s-1 for D-glucose 6-phosphate (mutant enzyme I68M, in 20 mM Tris-HCl(pH 7.0), 5 mM MgCl2, at 32°C); 5.2 mM-1 s-1 for 2-deoxy-D-glucose 6-phosphate (mutant enzyme A69M, in 20 mM Tris-HCl(pH 7.0), 5 mM MgCl2, at 32°C); 5.6 mM-1 s-1 for D-ribose 5-phosphate (mutant enzyme A69M, in 20 mM Tris-HCl(pH 7.0), 5 mM MgCl2, at 32°C); 5.8 mM-1 s-1 for D-mannose 6-phosphate (mutant enzyme K71R, in 20 mM Tris-HCl(pH 7.0), 5 mM MgCl2, at 32°C); 6.6 mM-1 s-1 for D-mannose 6-phosphate (mutant enzyme I68M, in 20 mM Tris-HCl(pH 7.0), 5 mM MgCl2, at 32°C); 6.6 mM-1 s-1 for 2-deoxy-D-glucose 6-phosphate (mutant enzyme K71R, in 20 mM Tris-HCl(pH 7.0), 5 mM MgCl2, at 32°C); 6.7 mM-1 s-1 for D-mannose 6-phosphate (wild type enzyme, in 20 mM Tris-HCl(pH 7.0), 5 mM MgCl2, at 32°C); 6.9 mM-1 s-1 for 2-deoxy-D-glucose 6-phosphate (mutant enzyme I68M, in 20 mM Tris-HCl(pH 7.0), 5 mM MgCl2, at 32°C); 7.2 mM-1 s-1 for 2-deoxy-D-glucose 6-phosphate (wild type enzyme, in 20 mM Tris-HCl(pH 7.0), 5 mM MgCl2, at 32°C); 9.4 mM-1 s-1 for D-ribose 5-phosphate (mutant enzyme K71R, in 20 mM Tris-HCl(pH 7.0), 5 mM MgCl2, at 32°C); 10.2 mM-1 s-1 for D-ribose 5-phosphate (mutant enzyme I68M, in 20 mM Tris-HCl(pH 7.0), 5 mM MgCl2, at 32°C); 10.7 mM-1 s-1 for D-ribose 5-phosphate (wild type enzyme, in 20 mM Tris-HCl(pH 7.0), 5 mM MgCl2, at 32°C)
Variants: A69M (the mutation slightly affects the substrate specificity); H72K (the mutant is inactive in phosphomonoester dephosphorylation); I68M (the mutation slightly affects the substrate specificity); I68M/A69M/K71R/H72K (the mutant is inactive in phosphomonoester dephosphorylation); K71R (the mutation slightly affects the substrate specificity)
Subunits: x * 42700, maltose-binding protein-bound enzyme, SDS-PAGE
Molecular weight: 42700 Da (x * 42700, maltose-binding protein-bound enzyme, SDS-PAGE)
pH optimum: 7
Cloning: expressed in Escherichia coli TB1 cells
Purification: amylose resin column chromatography
Names used: phosphosugar phosphatase; Sgpp